EC 2.3.1.125: 1-alkyl-2-acetylglycerol O-acyltransferase (BRENDA)
Reaction: acyl-CoA + 1-O-alkyl-2-acetyl-sn-glycerol = CoA + 1-O-alkyl-2-acetyl-3-acyl-sn-glycerol
Class: Transferases > Acyltransferases > Transferring groups other than aminoacyl groups
Synonyms: 1-hexadecyl-2-acetylglycerol acyltransferase, acyltransferase, 1-hexadecyl-2-acetylglycerol
KEGG pathways: Ether lipid metabolism

Kawasaki, T.; Snyder, F. Synthesis of a novel acetylated neutral lipid related to platelet-activating factor by acyl-CoA:1-O-alkyl-2-acetyl-sn-glycerol acyltransferase in HL-60 cells [published erratum appears in J Biol Chem 1988 Jul 25;263(21):10539] (1988), J. Biol. Chem., 263, 2593-2596.
Organisms: Homo sapiens
Natural substrates and products: related to platelet-activating factor metabolism
Substrates and products: linoleoyl-CoA + 1-O-hexadecyl-2-acetyl-sn-glycerol -> CoA + 1-O-hexadecyl-2-acetyl-3-linoleoyl-sn-glycerol (best substrate, not acetyl-CoA)
Metals and ions: no metal ion requirement
Activators (+): bovine serum albumin (activation, molar ratio substrate linoleoyl-CoA/albumin: 2:4:1)
Inhibitors (-): 1-O-Hexadecyl-2-oleoyl-sn-glycerol (competitive inhibitor of 1-hexadecyl-2-acetyl-3-acyl-sn-glycerol synthesis); 1-oleoyl-2-acetyl-sn-glycerol (mixed-type inhibition); Ca2+ (6% inhibition at 2 mM); Cu2+ (96% inhibition at 2 mM); dithiothreitol; Mn2+ (35% inhibition at 2 mM); Zn2+ (93% inhibition at 2 mM)
Ki: 0.032 mM for 1-O-Hexadecyl-2-oleoyl-sn-glycerol
KM: 0.0085 mM for linoleoyl-CoA
Localisation: microsome
Source tissue: HL-60 cell
pH optimum: 6.8
Temperature optimum: 37 °C (assay at)
Thermal stability: 45 °C (stable below); 58 °C (50% activity after 15 min); 65 °C (inactivation)